MNXR130160: pyruvate decarboxylase

Reaction: CO2 + propanal = 2-oxobutanoate + H(+)
Mass and charge balanced.
Compounds:
- CO2 (MNXM13; chebi:16526), CO2, charge 0, SMILES O=C=O
- propanal (MNXM821; chebi:17153), C3H6O, charge 0, SMILES CCC=O
- 2-oxobutanoate (MNXM159; chebi:16763), C4H5O3, charge -1, SMILES CCC(=O)C(=O)[O-]
- H(+) (MNXM1; mnx:PROTON), H, charge 1, SMILES [H+]
EC numbers: 4.1.1.1 (pyruvate decarboxylase); 4.1.1.7 (benzoylformate decarboxylase)

The same reaction in each source database:
- Rhea 55072: 2-oxobutanoate + H(+) = propanal + CO2
- SABIO-RK 10923: 2-Oxobutyrate = CO2 + Propanal
